PAR4-mediated thrombin signaling events

Organism: Homo sapiens
Source: NCI-Nature Pathway Interaction Database thrombin_par4_pathway

Outcomes:
- platelet aggregation: positive regulators: myosin II complex {active}
- Regulation of Cell Shape: positive regulators: myosin II complex {active}

Steps (the source gives no order; links and order are inferred where one step's product is used by another):

Step 1. Complex assembly
Thrombin (F2) + PAR3 (F2RL2) [integral to membrane] -> Thrombin/PAR3 [integral to membrane]
Where:
  Thrombin/PAR3 = complex of PAR3 (F2RL2), Thrombin (F2)
Evidence (PubMed): 10766244
Next: step 2

Step 2.
PAR4 (F2RL3) -> PAR4 propeptide (F2RL3) + PAR4-active (F2RL3) {active}
Location: integral to membrane
Enzyme or catalyst: Thrombin/PAR3
Positive regulators: the process Biphasic Pattern
Evidence (PubMed): 10779527, 10766244, 12869501, 10820018, 9618465, 9716134
Next: step 7, step 11, step 3

Step 3. Complex assembly
G13/GDP/G beta/gamma {inactive} [plasma membrane] + GTP -> GDP + G13/GTP {active, form 2} [plasma membrane] + GNB1/GNG2
Enzyme or catalyst: PAR4-active (F2RL3) {active} [integral to membrane]
Where:
  G13/GDP/G beta/gamma {inactive} = complex of G13 (GNA13) {S-palmitoyl-L-cysteine at 14, S-palmitoyl-L-cysteine at 18, S-palmitoyl-L-cysteine at 37}, GNG2, GDP, GNB1
  G13/GTP {active, form 2} = complex of G13 (GNA13) {S-palmitoyl-L-cysteine at 14, S-palmitoyl-L-cysteine at 18, S-palmitoyl-L-cysteine at 37}, GTP
  GNB1/GNG2 = complex of GNG2, GNB1
Evidence (PubMed): 14528298, 8290554
Next: step 4

Step 4.
RhoA/GDP {inactive} [plasma membrane] + GTP -> GDP + RhoA/GTP {active} [plasma membrane]
Enzyme or catalyst: G13/GTP {active, form 2} [plasma membrane]
Where:
  RhoA/GDP {inactive} = complex of GDP, RHOA
  RhoA/GTP {active} = complex of GTP, RHOA
Evidence (PubMed): 14528298
Next: step 5

Step 5.
ROCK1-ROCK2 -> ROCK1-ROCK2 {active}
Enzyme or catalyst: RhoA/GTP {active} [plasma membrane]
Where:
  ROCK1-ROCK2 = any of ROCK2, ROCK1
  ROCK1-ROCK2 {active} = any of ROCK2, ROCK1
Evidence (PubMed): 14528298
Next: step 6

Step 6.
myosin II complex {form 2} -> myosin II complex {active}
Enzyme or catalyst: ROCK1-ROCK2 {active}
Where:
  myosin II complex {form 2} = complex of MYL2
  myosin II complex {active} = complex of MYL2 {phosphorylated residue}
Evidence (PubMed): 14528298
Next: platelet aggregation, Regulation of Cell Shape

Step 7. Complex assembly
Gq family/GDP/G beta/gamma {inactive} + GTP -> GDP + GNB1/GNG2 + Gi family/GTP {active, form 2}
Enzyme or catalyst: PAR4-active (F2RL3) {active} [integral to membrane]
Where:
  Gq family/GDP/G beta/gamma {inactive} = complex of Gq family, GNG2, GDP, GNB1
  Gq family = any of GNA11, GNAQ, GNA15, GNA14
  Gi family/GTP {active, form 2} = complex of Gq family, GTP
Evidence (PubMed): 10779527, 10766244, 8290554, 12869501, 10820018
Next: step 8

Step 8.
PLC beta 2 (PLCB2) -> PLC beta 2 (PLCB2) {active} [plasma membrane]
Enzyme or catalyst: Gi family/GTP {active, form 2}
Evidence (PubMed): 10779527, 10766244, 12869501, 12716374
Next: step 9

Step 9.
PI-4-5-P2 [plasma membrane] -> DAG [plasma membrane] + IP3
Enzyme or catalyst: PLC beta 2 (PLCB2) {active} [plasma membrane]
Evidence (PubMed): 10779527, 10766244, 12869501, 10820018, 9618465, 12716374
Next: step 10

Step 10. Transport
Ca2+ -> Ca2+ [cytoplasm]
Enzyme or catalyst: IP3
Evidence (PubMed): 10779527, 10766244, 12869501, 10820018, 9716134, 12716374

Step 11. Transport with reaction
PAR4-active (F2RL3) {active} [integral to membrane] -> PAR4-active (F2RL3) {inactive} [early endosome]
Evidence (PubMed): 10837487, 10779527

Genes (15): F2, F2RL2, F2RL3, GNA11, GNA13, GNA14, GNA15, GNAQ, GNB1, GNG2, MYL2, PLCB2, RHOA, ROCK1, ROCK2